Accumulation, Cytosolic toxic Tau oligomers leads to Impaired axonial transport
Key event relationship 2503, AOP-Wiki
Upstream event: Accumulation, Cytosolic toxic Tau oligomers
Downstream event: Impaired axonial transport

Part of:
- A cholesterol/glucose dysmetabolism initiated Tau-driven AOP toward memory loss (AO) in sporadic Alzheimer's Disease with plausible MIE's plug-ins for environmental neurotoxicants (AOP 429)